EC 1.12.1.3: hydrogen dehydrogenase (NADP+) (BRENDA)
Reaction: H2 + NADP+ = H+ + NADPH
Class: Oxidoreductases > Acting on hydrogen as donor > With NAD+ or NADP+ as acceptor
Synonyms: hydrogenase [ambiguous], NADP-dependent hydrogenase, NADP-linked hydrogenase, NADP-reducing hydrogenase, NADPH-dependent hydrogenase I, NiFe-hydrogenase, SHI, soluble hydrogenase I, [NiFe]-hydrogenase
BRENDA pathways: hydrogen production
MetaCyc pathways: L-glutamate degradation VII (to butanoate); hydrogen oxidation III (anaerobic, NADP); hydrogen production III; hydrogen production IV; hydrogen production VI; hydrogen production VIII; superpathway of fermentation (Chlamydomonas reinhardtii)

Casalot, L.; Valette, O.; De Luca, G.; Dermoun, Z.; Rousset, M.; de Philip, P. Construction and physiological studies of hydrogenase depleted mutants of Desulfovibrio fructosovorans (2002), FEMS Microbiol. Lett., 214, 107-112.
Organisms: Solidesulfovibrio fructosivorans
Localisation: cytoplasm
Organism: wild type and mutants

De Luca, G.; Asso, M.; Belaiech, J.P.; Dermoun, Z. Purification and characterization of the HndA subunit of NADP-reducing hydrogenase from Desulfovibrio fructosovorans overproduced in Escherichia coli (1998), Biochemistry, 37, 2660-2665.
Organisms: Solidesulfovibrio fructosivorans
Substrates and products: H2 + NADP+ -> H+ + NADPH (heteromeric complex in which HndA and HndC constitute the NADP-reducing unit and HndD constitutes the hydrogenase unit)
Metals and ions: Fe (2Fe-2S cluster)
Molecular weight: 19000 Da (HndA subunit, SDS-PAGE)
Stability: spontaneous proteolysis of the HndA subunit occurs during desalting preparation performed in a Centricon
Purification: HndA subunit

De Luca, G.; De Philip, P.; Rousset, M.; Belaich, J.P.; Dermoun, Z. The NADP-reducing hydrogenase of Desulfovibrio fructosovorans: evidence for a native complex with hydrogen-dependent methyl-viologen-reducing activity (1998), Biochem. Biophys. Res. Commun., 248, 591-596.
Organisms: Solidesulfovibrio fructosivorans
Natural substrates and products: H2 + NADP+ -> H+ + NADPH (biological function probably involves production of reduced pyridine nucleotides)
Substrates and products: H2 + NADP+ -> H+ + NADPH; H2 + oxidized methyl viologen -> H+ + reduced methyl viologen (reduction requires all four subunits, a form lacking HndD shows no activity towards methyl viologen)
KM: 0.09 mM for NADP+
Subunits: tetramer (four different subunits with the following molecular weights: HndA 19000, HndB 14000, HndC 52000, HndD 64000, SDS-PAGE); tetramer (four different subunits with the following molecular weights: HndA 18800, HndB 13800, HndC 52000, HndD 63400, SDS-PAGE)
pH optimum: 8
Stability: 50% loss of enzyme activity when extracts are exposed for 15 min to air
Cloning: HndA and HndB subunit

Dermoun, Z.; De Luca, G.; Asso, M.; Bertrand, P.; Guerlesquin, F.; Guigliarelli, B. The NADP-reducing hydrogenase from Desulfovibrio fructosovorans: functional interaction between the C-terminal region of HndA and the N-terminal region of HndD subunits (2002), Biochim. Biophys. Acta, 1556, 217-225.
Organisms: Solidesulfovibrio fructosivorans
Substrates and products: H2 + NADP+ <=> H+ + NADPH
Metals and ions: Fe (2Fe-2S cluster in subnunit HndA and HndD)
Molecular weight: 10920 Da (truncated HndD subunit, mass spectrometry); 11000 Da (truncated HndA subunit, SDS-PAGE)
Cloning: HndA and HndD subunit; non-lethal deletions
Purification: truncated version of HndA subunit

Malki, S.; De Luca, G.; Fardeau, M.L.; Rousset, M.; Belaich, J.P.; Dermoun, Z. Physiological characteristics and growth behavior of single and double hydrogenase mutants of Desulfovibrio fructosovorans (1997), Arch. Microbiol., 167, 38-45.
Organisms: Solidesulfovibrio fructosivorans
Organism: wild type and mutants

Malki, S.; Saimmaime, I.; De Luca, G.; Rousset, M.; Dermoun, Z.; Belaich, J.P. Characterization of an operon encoding an NADP-reducing hydrogenase in Desulfovibrio fructosovorans (1995), J. Bacteriol., 177, 2628-2636.
Organisms: Solidesulfovibrio fructosivorans
Protein: strain DSM 3604
Substrates and products: H2 + NADP+ -> H+ + NADPH (enzyme does not utilize NAD+)
Cofactors: FAD (can be bound by HndC)
Metals and ions: Fe (2Fe-2S cluster)

Wunschiers, R.; Senger, H.; Schulz, R. Electron pathways involved in H2-metabolism in the green alga Scenedesmus obliquus (2001), Biochim. Biophys. Acta, 1503, 271-278.
Organisms: Tetradesmus obliquus
Protein: green alga
Natural substrates and products: H2 + oxidized ferredoxin -> H+ + reduced ferredoxin
Substrates and products: H2 + NADP+ -> H+ + NADPH (in the presence of ferredoxin and a ferredoxin-NADP reductase)
KM: 0.012 mM for H2; 0.07951 mM for oxidized ferredoxin
Molecular weight: 55000 Da (SDS-PAGE)

Mertens, R.; Liese, A. Biotechnological applications of hydrogenases (2004), Curr. Opin. Biotechnol., 15, 343-348.
Organisms: Clostridium paraputrificum, Cupriavidus necator, Desulfovibrio vulgaris, Pyrococcus furiosus, Thiocapsa roseopersicina
Natural substrates and products: the enzyme introduces corrosion of 316L stainless steel in the presence of NAD+. The enzyme induces the occurrence of cathodic and anodic microsites on the same electrode surface [Cupriavidus necator]
Application: energy production (application in biofuel cells, to generate an electric current) [Thiocapsa roseopersicina]; synthesis (biohydrogen production) [Clostridium paraputrificum]; synthesis (biohydrogen production. Photochemical hydrogen production system using zinc porphyrin and hydrogenase in a micellar system of cetyltrimethylammonium bromide. Cetyltrimethylammonium bromide acts as a cationic surfactant to effectively separate the charges) [Desulfovibrio vulgaris]; synthesis (biohydrogen production. The enzyme is immobilized between two layers of montmorillonite clay and poly(butylviologen) mixture. The amount of hydrogen produced relates closely to the applied potential, buffer pH and temperature) [Thiocapsa roseopersicina]; synthesis (direct production and direct in situ regeneration of NADPH) [Pyrococcus furiosus]

Kanai, T.; Ito, S.; Imanaka, T. Characterization of a cytosolic NiFe-hydrogenase from the hyperthermophilic archaeon Thermococcus kodakaraensis KOD1 (2003), J. Bacteriol., 185, 1705-1711.
Organisms: Thermococcus kodakarensis
Protein: hydA (Q8NKS2), TK2070 (Q8NKS3), TK2071 (Q8NKS4), TK2072 (Q8NKS5) (hydA (Q8NKS2): alpha-subunit; KOD1; TK2070 (Q8NKS3): delta-subunit; KOD1; TK2071 (Q8NKS4): gamma-subunit; KOD1; TK2072 (Q8NKS5): beta-subunit; KOD1)
Substrates and products: H2 + 2,6-dichlorophenolindophenol <=> H+ + ?; H2 + NAD+ <=> H+ + NADH (specific activity with NAD+ as electron acceptor is 150times lower than that of NADP+); H2 + NADP+ <=> H+ + NADPH; H2 + oxidized benzyl viologen <=> H+ + reduced benzyl viologen; H2 + oxidized methyl viologen <=> H+ + reduced methyl viologen; H2 + oxidized methylene blue <=> H+ + reduced methylene blue
Cofactors: FAD (the alphabetagammadelta subunit contains 1.01 mol of FAD); NAD+ (specific activity as electron acceptor is 150times lower than that of NADP+); NADP+ (electron acceptor)
Metals and ions: Iron (NiFe-protein, the alphabetagammadelta subunit contains 0.8 mol of Ni); Nickel (NiFe-protein, the alphabetagammadelta subunit contains 22.3 mol of Fe)
Localisation: cytoplasm (exclusively in)
Subunits: (alphabetagammadelta)n, n is 3 or more
Molecular weight: 440000 Da (gel filtration)
Temperature optimum: 90 °C (H2 production with methyl viologen); 95 °C (H2 uptake with methyl viologen)
Thermal stability: 80 °C (203 min, 50% loss of activity of evolution reaction); 90 °C (18 min, 50% loss of activity of evolution reaction)
Names used: NiFe-hydrogenase

Nouailler, M.; Morelli, X.; Bornet, O.; Chetrit, B.; Dermoun, Z.; Guerlesquin, F. Solution structure of HndAc: a thioredoxin-like domain involved in the NADP-reducing hydrogenase complex (2006), Protein Sci., 15, 1369-1378.
Organisms: Solidesulfovibrio fructosivorans
Metals and ions: Fe (the HndA subunit belongs to the [2Fe-2S] ferredoxin family. HndB is a FeS subunit)
Subunits: tetramer (the HndC subunit (52 kDa) corresponds to the NADP-reducing unit, and the HndD subunit (63.5 kDa) is homologous to Clostridium pasteurianum hydrogenase. The role of HndA and HndB subunits (18.8 kDa and 13.8 kDa, respectively) in the complex remains unknown. HndAc and HndB can form a heterodimeric intermediate in the electron transfer between the hydrogenase (HndD) active site and the NADP reduction site in HndC)
Cloning: expression of C-terminal domain of subunit HndA and N-terminal domain of subunit HndD in Escherichia coli
Purification: C-terminal domain of subunit HndA and N-terminal domain of subunit HndD recombinantly expressed in Escherichia coli

van Haaster, D.J.; Silva, P.J.; Hagedoorn, P.L.; Jongejan, J.A.; Hagen, W.R. Reinvestigation of the steady-state kinetics and physiological function of the soluble NiFe-hydrogenase I of Pyrococcus furiosus (2008), J. Bacteriol., 190, 1584-1587.
Organisms: Pyrococcus furiosus
Natural substrates and products: H2 + NADP+ <=> H+ + NADPH (the enzyme likely functions in the regeneration of NADPH and thus reuses the hydrogen produced by the membrane-bound hydrogenase in proton respiration)
Substrates and products: H2 + NADP+ <=> H+ + NADPH (the hydrogen consumption activity is 1 order of magnitude higher than the hydrogen production activity); H2 + oxidized benzyl viologen -> H+ + reduced benzyl viologen; H2 + oxidized methyl viologen -> H+ + reduced methyl viologen
Inhibitors (-): CO (0.02 mM, 50% inhibition)
KM: 0.018 mM for H2 (cosubstrate: benzyl viologen); 0.02 mM for H2 (cosubstrate: methyl viologen); 0.037 mM for NADP+
Localisation: soluble

Germer, F.; Zebger, I.; Saggu, M.; Lendzian, F.; Schulz, R.; Appel, J. Overexpression, isolation and spectroscopic characterization of the bidirectional [NiFe]-hydrogenase from Synechocystis sp. PCC 6803 (2009), J. Biol. Chem., 284, 36462-36472.
Organisms: Synechocystis sp.
Natural substrates and products: H2 + NADP+ -> H+ + NADPH
Specific activity: 0.076 µmol/min/mg (crude extract); 87.78 µmol/min/mg (after affinity chromatogrphy)
Subunits: pentamer (16.5% tricine-SDS)
Cloning: overexpression in Synechocystis
Purification: single affinity chromatography, 4°C, aerobic conditions
Names used: NiFe-hydrogenase

Rieckenberg, F.; Götz, K.; Hilterhaus, L.; Liese, A.; Zeng, A.P. Strategies for reliable and improved large-scale production of Pyrococcus furiosus with integrated purification of hydrogenase I (2014), Bioprocess Biosyst. Eng., 37, 2475-2482.
Organisms: Pyrococcus furiosus
Purification: strategies for reliable and improved large-scale production of Pyrococcus furiosus with integrated purification of hydrogenase I
Names used: NADPH-dependent hydrogenase I

Chandrayan, S.K.; Wu, C.H.; McTernan, P.M.; Adams, M.W. High yield purification of a tagged cytoplasmic [NiFe]-hydrogenase and a catalytically-active nickel-free intermediate form (2015), Protein Expr. Purif., 107, 90-94.
Organisms: Pyrococcus furiosus
Protein: hydB (Q8U2E5), hydG (Q8U2E4), hydD (E7FHU4), hydA (E7FI44) (Q8U2E5: gene PF0891, Q8U2E4: gene PF0892, E7FHU4: gene PF0893, E7FI44: gene PF0894)
Substrates and products: NADPH + H+ -> H2 + NADP+
Localisation: cytoplasm
Subunits: heterotetramer (a maturation pathway is proposed where, in the terminal step, the NiFe-containing catalytic subunit assembles with NADPH-oxidizing trimeric form to give the active holoenzym)
pH optimum: 8.4 (assay at)
Temperature optimum: 80 °C (assay at)
Cloning: the four gene operon encoding the enzyme is overexpressed in Pyrococcus furiosus and includes a polyhistidine affinity tag
Purification: one-step purification of the recombinant enzyme including a polyhistidine affinity tag results in a 50fold increase in yield compared to the four-step purification procedure for the native enzyme
Application: synthesis (biohydrogen production from sugars using a mixture of enzymes in an in vitro cell-free synthetic pathway. Development of this process at an industrial scale is limited by the availability of the H2-producing enzyme)
Names used: [NiFe]-hydrogenase

Sun, J.; Hopkins, R.; Jenney Jr., F.; McTernan, P.; Adams, M. Heterologous expression and maturation of an NADP-Dependent [NiFe]-Hydrogenase A key enzyme in biofuel production (2010), PLoS ONE, 5, e10526 .
Organisms: Pyrococcus furiosus
Protein: hydA (E7FI44), hydB (Q8U2E5), hydG (Q8U2E4), hydD (E7FHU4) (E7FI44: subunit alpha, Q8U2E5: subunit beta, Q8U2E4: subunit gamma, E7FHU4: subunit delta)
Substrates and products: H+ + NADPH -> H2 + NADP+; H+ + reduced benzyl viologen -> H2 + oxidized benzyl viologen
Cofactors: [Ni-Fe]-center (metal content Ni:Fe is 1:25 for the native enzyme and 1:32 for the recombinant enzyme)
Metals and ions: Iron; Nickel
KM: 0.007 mM for NADPH (80°C, pH 8.4, recombinant enzyme); 0.03 mM for NADPH (80°C, pH 8.4, native enzyme)
Localisation: cytoplasm
Molecular weight: 150000 Da (gel filtration)
pH optimum: 8.4 (assay at)
Temperature optimum: 80 °C (assay at)
Thermal stability: 90 °C (t1/2: 30 h for the native enzyme, t1/2: 1 h for the recombinant enzyme); 100 °C (t1/2: 2 h, native enzyme)
Oxidation stability: t1/2 for the native enzyme is 25 h at 23°C in presence of air, t1/2 for for the recombinant enzyme is 20 h at 23°C in presence of air
Cloning: expression in Escherichia coli. The native Escherichia coli maturation machinery will also generate a functional hydrogenase when provided with only the genes encoding the hydrogenase subunits and a single protease from Pyrococcus furiosus. The expression is induced by anaerobic conditions, whereby Escherichia coli is grown aerobically and production of recombinant hydrogenase is achieved by simply changing the gas feed from air to an inert gas (N2). The recombinant enzyme is purified and shown to be functionally similar to the native enzyme purified from Pyrococcus furiosus. The methodology to generate this key hydrogen-producing enzyme has dramatic implications for the production of hydrogen and NADPH as vehicles for energy storage and transport, for engineering hydrogenase to optimize production and catalysis, as well as for the general production of complex, oxygen-sensitive metalloproteins
Names used: NADP-dependent hydrogenase; SHI; soluble hydrogenase I; [NiFe]-hydrogenase

Song, Y.; Liu, M.; Xie, L.; You, C.; Sun, J.; Zhang, Y.P.J. A recombinant 12-His tagged Pyrococcus furiosus soluble [NiFe]-hydrogenase I overexpressed in Thermococcus kodakarensis KOD1 facilitates hydrogen-powered in vitro NADH regeneration (2019), Biotechnol. J., 14, e1800301 .
Organisms: Pyrococcus furiosus
Natural substrates and products: H2 + NADP+ -> H+ + NADPH (no activity with NAD+)
Substrates and products: oxidized benzyl viologen + H2 -> reduced benzyl viologen + H+
Cofactors: NADP+ (no activity with NAD+)
Subunits: heterotetramer
Molecular weight: 150000 Da (gel filtration)
Temperature optimum: 80 °C (recombinant enzyme)
Temperature range: 60-90 °C (60°C: about 40% of maximal activity, 90°C: about 80% of maximal activity)
Thermal stability: 80 °C (half-life of recombinant enzyme: 70 h)
Cloning: overexpressed in Thermococcus kodakarensis KOD1 results in more than 1200-fold enhancement in the hydrogenase activity of the cell lysate compared to that of the host strain with an empty vector
Purification: an active, purified 12-His tagged recombinant SHI (rSHI) is obtained by one-step affinity adsorption on nickel-charged resin
Application: synthesis (the study provides a cost-efficient method to obtain hyperthermostable hydrogenases, which can be used in in vitro synthetic enzymatic biosystems for cofactor regeneration and hydrogen production. It has great potential in biocatalysis, bioelectrochemistry, and clean energy production)
Names used: SHI; [NiFe]-hydrogenase I

Wu, C.H.; Ponir, C.A.; Haja, D.K.; Adams, M.W.W. Improved production of the NiFe-hydrogenase from Pyrococcus furiosus by increased expression of maturation genes (2018), Protein Eng. Des. Sel., 31, 337-344 .
Organisms: Pyrococcus furiosus, Pyrococcus furiosus ATCC 43587
Protein: hydD (E7FHU4), hydA (E7FI44) (E7FHU4: sulfhydrogenase 1 subunit delta, E7FI44: sulfhydrogenase 1 subunit alpha) [Pyrococcus furiosus, Pyrococcus furiosus ATCC 43587]
Natural substrates and products: H2 + NADP+ -> H+ + NADPH [Pyrococcus furiosus, Pyrococcus furiosus ATCC 43587]
Localisation: cytoplasm [Pyrococcus furiosus]
Subunits: heterotetramer [Pyrococcus furiosus]
Cloning: construction of a strain of Pyrococcus furiosus that contains a second set of the eight genes involved in the maturation of the catalytic subunit and insertion of the [NiFe]-site, along with a second set of the four genes encoding the NADPH-dependent cytoplasmic [NiFe]-hydrogenase (SHI) structural subunits. This results in a 40% higher yield of the purified affinity-tagged enzyme and the content of the inactive trimeric form decreases to 5% of the total protein [Pyrococcus furiosus]
Names used: NADPH-dependent [NiFe]-hydrogenase [Pyrococcus furiosus]; SHI [Pyrococcus furiosus]